RHEA:70343: L-tyrosine + chloride + NADP(+) = 3-chloro-L-tyrosine + NADPH

Left side:
- L-tyrosine [L-tyrosine zwitterion]: CHEBI:58315; formula C9H11NO3, charge 0; SMILES [NH3+][C@@H](Cc1ccc(O)cc1)C(=O)[O-]
- chloride: CHEBI:17996; formula Cl, charge -1; SMILES [Cl-]
- NADP(+) [NADP(3−)]: CHEBI:58349; formula C21H25N7O17P3, charge -3; SMILES NC(=O)c1ccc[n+]([C@@H]2O[C@H](COP(=O)([O-])OP(=O)([O-])OC[C@H]3O[C@@H](n4cnc5c(N)ncnc54)[C@H](OP(=O)([O-])[O-])[C@@H]3O)[C@@H](O)[C@H]2O)c1
Right side:
- 3-chloro-L-tyrosine [3-chloro-L-tyrosine zwitterion]: CHEBI:189422; formula C9H10ClNO3, charge 0; SMILES [NH3+][C@@H](Cc1ccc(O)c(Cl)c1)C(=O)[O-]
- NADPH [NADPH(4−)]: CHEBI:57783; formula C21H26N7O17P3, charge -4; SMILES NC(=O)C1=CN([C@@H]2O[C@H](COP(=O)([O-])OP(=O)([O-])OC[C@H]3O[C@@H](n4cnc5c(N)ncnc54)[C@H](OP(=O)([O-])[O-])[C@@H]3O)[C@@H](O)[C@H]2O)C=CC1
Reaction SMILES (left to right): [NH3+][C@@H](CC1=CC=C(O)C=C1)C(=O)[O-].[Cl-].NC(=O)C1=CC=C[N+]([C@@H]2O[C@H](COP(=O)([O-])OP(=O)([O-])OC[C@H]3O[C@@H](N4C=NC5=C4N=CN=C5N)[C@H](OP(=O)([O-])[O-])[C@@H]3O)[C@@H](O)[C@H]2O)=C1>>[NH3+][C@@H](CC1=CC=C(O)C(Cl)=C1)C(=O)[O-].NC(=O)C1=CN([C@@H]2O[C@H](COP(=O)([O-])OP(=O)([O-])OC[C@H]3O[C@@H](N4C=NC5=C4N=CN=C5N)[C@H](OP(=O)([O-])[O-])[C@@H]3O)[C@@H](O)[C@H]2O)C=CC1
Status: approved, chemically balanced.

Enzymes curated in Swiss-Prot (12 proteins, 12 organisms):
- Drosophila melanogaster (Fruit fly): Iyd, Iodotyrosine deiodinase (E1JIB2; physiological direction right-to-left; experimental; PMID:27643701)
- Homo sapiens (Human): IYD, Iodotyrosine deiodinase 1 (Q6PHW0; physiological direction right-to-left; experimental; PMID:25395621)
- Mus musculus (Mouse): Iyd, Iodotyrosine deiodinase 1 (Q9DCX8; physiological direction right-to-left; experimental; PMID:19777994)
- Thermotoga neapolitana (strain ATCC 49049 / DSM 4359 / NBRC 107923 / NS-E): IYD, Iodotyrosine deiodinase (B9K712; physiological direction right-to-left; experimental; PMID:34748729)
- Danio rerio (Zebrafish) (Brachydanio rerio): iyd, Iodotyrosine deiodinase (E7FDV5; physiological direction right-to-left; by similarity)
- Daphnia pulex (Water flea): DAPPUDRAFT_205384, Iodotyrosine deiodinase (E9FR69; physiological direction right-to-left; by similarity)
- Haliscomenobacter hydrossis (strain ATCC 27775 / DSM 1100 / LMG 10767 / O): IYD, Iodotyrosine deiodinase (F4KU78; physiological direction right-to-left; by similarity)
- Hydra vulgaris (Hydra) (Hydra attenuata): IYD, Iodotyrosine deiodinase (T2MBC4; physiological direction right-to-left; by similarity)
- Nematostella vectensis (Starlet sea anemone): v1g105379, Iodotyrosine deiodinase (A7S5D9; physiological direction right-to-left; by similarity)
- Pongo abelii (Sumatran orangutan) (Pongo pygmaeus abelii): IYD, Iodotyrosine deiodinase 1 (Q5REW1; physiological direction right-to-left; by similarity)
- Rattus norvegicus (Rat): Iyd, Iodotyrosine deiodinase 1 (Q5BK17; physiological direction right-to-left; by similarity)
- Sus scrofa (Pig): IYD, Iodotyrosine deiodinase 1 (Q6TA49; physiological direction right-to-left; by similarity)

Literature: PMID:25395621, PMID:27643701, PMID:28774660, PMID:34748729, PMID:19777994
